pentose phosphate pathway (non-oxidative branch) I

Organisms with evidence: Escherichia coli K-12 substr. MG1655Inferred from experiment
Source: MetaCyc

Identifier: NONOXIPENT-PWY
Pathway class: Pentose Phosphate Pathways
Part of: pentose phosphate pathway
Linked pathways: D-ribulose 5-phosphate -> pentose phosphate pathway (oxidative branch) I
Expected taxonomic range: Eukaryota; Bacteria
Key reactions: transaldolase
References: PMID 3539385

Summary:
General Background

The pentose phosphate pathway is an alternative way of oxidizing glucose, and in this pathway the oxidation is coupled to NADPH synthesis. As a result, the pentose phosphate pathway is a major source of reducing equivalents for biosynthesis reactions. The pentose phosphate pathway is also important for the conversion of hexoses to pentoses [Zubay83].

About This Pathway

The pentose phosphate pathway is one of the three essential pathways of central metabolism. It supplies three of Escherichia coli's 13 precursor metabolites (compounds needed for the biosyntheses): D-ribose 5-phosphate, D-sedoheptulose 7-phosphate, and D-erythrose 4-phosphate. Regardless of the carbon source upon which Escherichia coli is growing, some carbon must flow through the pentose phosphate pathway to meet the cell's requirements for these metabolites. In addition this pathway is an important source of NADPH, which is also needed for biosyntheses. The pathway begins with one intermediate of glycolysis, β-D-glucose 6-phosphate, and ends with the formation of two others, β-D-fructofuranose 6-phosphate and D-glyceraldehyde 3-phosphate.

For convenience, the pentose phosphate pathway is commonly divided into its preliminary oxidative portion, in which β-D-glucose 6-phosphate is oxidized to D-ribulose 5-phosphate, and its subsequent non-oxidative portion in which through a series of transaldolase and transketolase reactions, D-ribulose 5-phosphate is converted into β-D-fructofuranose 6-phosphate and D-glyceraldehyde 3-phosphate.

Reactions in order:
1. D-ribulose 5-phosphate <=> D-xylulose 5-phosphate (EC 5.1.3.1; RIBULP3EPIM-RXN)
   enzyme: ribulose-phosphate 3-epimerase [Mycoplasma pneumoniae], encoded by rpe (MPN_251)
   enzyme: ribulose phosphate 3-epimerase, gene not recorded
   enzyme: pentose-5-phosphate 3-epimerase, gene not recorded
   enzyme: ribulose-phosphate 3-epimerase [Escherichia coli], encoded by rpe (b3386); cofactors: Fe2+; located in cytosol
   enzyme: pentose-5-phosphate 3-epimerase [Synechocystis sp. PCC 6803], encoded by rpe
   enzyme: pentose-5-phosphate 3-epimerase [Escherichia coli], encoded by rpe
2. D-ribulose 5-phosphate <=> D-ribose 5-phosphate (EC 5.3.1.6; RIB5PISOM-RXN)
   enzyme: ribose-5-phosphate isomerase A [Escherichia coli], encoded by rpiA (b2914); inhibited by aldehydo-D-arabinose 5-phosphate, AMP; located in cytosol
   enzyme: ribose 5-phosphate isomerase, gene not recorded
   enzyme: ribose-5-phosphate isomerase [Escherichia coli], encoded by rpiB (b4090); inhibited by iodoacetate; located in cytosol
   enzyme: ribose 5-phosphate isomerase [Synechocystis sp. PCC 6803], encoded by rpiA
3. D-ribose 5-phosphate + D-xylulose 5-phosphate <=> D-sedoheptulose 7-phosphate + D-glyceraldehyde 3-phosphate (EC 2.2.1.1; 1TRANSKETO-RXN)
   enzyme: sedoheptulose-7-phosphate:D-glyceraldehyde-3-phosphate glycoaldehyde transferase, gene not recorded (protein transketolase)
   enzyme: transketolase [Escherichia coli], encoded by tktB (b2465); located in cytosol
   enzyme: transketolase [Escherichia coli], encoded by tktA (b2935); cofactors: thiamine diphosphate, Mn2+, Mg2+; inhibited by aldehydo-D-arabinose 5-phosphate (competitive), 2'-methoxythiamine pyrophosphate; located in cytosol
   enzyme: sedoheptulose-7-phosphate:D-glyceraldehyde-3-phosphate glycoaldehyde transferase [Synechocystis sp. PCC 6803], encoded by tktA
   follows step 1
4. D-sedoheptulose 7-phosphate + D-glyceraldehyde 3-phosphate <=> β-D-fructofuranose 6-phosphate + D-erythrose 4-phosphate (EC 2.2.1.2; TRANSALDOL-RXN)
   enzyme: transaldolase [Escherichia coli], encoded by talB (b0008); inhibited by L-glyceraldehyde (competitive), aldehydo-D-arabinose 5-phosphate (competitive), tris, phosphate (competitive); located in cytosol
5. D-erythrose 4-phosphate + D-xylulose 5-phosphate <=> β-D-fructofuranose 6-phosphate + D-glyceraldehyde 3-phosphate (EC 2.2.1.1; 2TRANSKETO-RXN)
   enzyme: D-fructose 6-phosphate:D-glyceraldehyde-3-phosphate glycolaldehydetransferase, gene not recorded (protein transketolase)
   enzyme: transketolase [Escherichia coli], encoded by tktA (b2935); cofactors: thiamine diphosphate, Mn2+; inhibited by superoxide (irreversible); located in cytosol
   enzyme: transketolase [Mycoplasma pneumoniae], encoded by tktA (MPN_082); cofactors: thiamine diphosphate
   enzyme: transketolase [Escherichia coli], encoded by tktB (b2465); located in cytosol
   enzyme: D-fructose 6-phosphate:D-glyceraldehyde-3-phosphate glycolaldehydetransferase [Synechocystis sp. PCC 6803], encoded by tktA

Genes (6): rpe, rpiA, rpiB, tktB, tktA, talB
